# Pyruvate carboxylase, mitochondrial (Acetyl-CoA carboxylase, ACC1, UniProt Q00955)

Organism: Saccharomyces cerevisiae S288C
EC: 6.4.1.2; 6.3.4.14
Copies in the complex: 4

## Function
Carries out three functions: biotin carboxyl carrier protein, biotin carboxylase and carboxyltransferase. Involved in the synthesis of very-long-chain fatty acid synthesis which is required to maintain a functional nuclear envelope. Required for acylation and vacuolar membrane association of VAC8 which is necessary to maintain a normal morphology of the vacuole.

## Reactions catalysed
Adenosine triphosphate + Pyruvic acid + Hydrogen carbonate => Adenosine diphosphate + Phosphate + Oxalacetic acid
Acetyl-CoA + Adenosine triphosphate + Hydrogen carbonate <=> Adenosine diphosphate + Pyrophosphate + Malonyl-CoA